Organism: Coprothermobacter proteolyticus (strain ATCC 35245 / DSM 5265 / OCM 4 / BT)

Sub-pathway: AMP from adenine
Step 1 of 1: Adenine phosphoribosyltransferase, gene apt (COPRO5265_0896), UniProt B5Y8Y0, EC 2.4.2.7
  AMP + diphosphate = 5-phospho-alpha-D-ribose 1-diphosphate + adenine [RHEA:16609]
  Location: Cytoplasm
  Function: Catalyzes a salvage reaction resulting in the formation of AMP, that is energically less costly than de novo synthesis.
  Evidence for the pathway: by sequence model

Pathway: AMP biosynthesis via salvage pathway (purine metabolism) in Coprothermobacter proteolyticus (strain ATCC 35245 / DSM 5265 / OCM 4 / BT).
